Relations of Homo sapiens IL18 in Comparative Toxicogenomics Database, through Pathway Commons
Gene-to-gene relations here were derived automatically, often by joining two papers through a shared chemical. They need not mean that one gene acts on the other.

IL18 catalyses a step that precedes the step catalysed by IL1B [PMID 19561311].
IL18 changes the state of AKT1; ATF2; ATP5PF [PMID 15949477, 19561311]; BCL2 [PMID 17136320, 19561311]; BID [PMID 19464277, 19561311, 23660334]; CASP3 [PMID 19464277, 19561311, 23660334, 26884717]; IFNG; IL12A; IL12B; IL2 [PMID 19561311, 22429591]; MAPK1; MAPK3; MMP2 [PMID 11929863, 17561096, 19561311]; PARP1 [PMID 19561311, 24100277]; PRNP [PMID 19561311, 19697239]; PTK2 [PMID 16124896, 17888894, 19464277, 19561311, 22440610, 22710416 and 2 more]; RELA [PMID 7543780, 9768751, 11120802]; TP53 [PMID 17136320, 19561311, 22886373].
IL18 controls consumption of ethanol [PMID 19561311].
IL18 controls expression of BSG; ICAM1; IFNG [PMID 12023369, 17399992]; IL10; MAPK11; MAPK14; PTEN; TNF; VEGFA.
IL18 controls production of reactive oxygen species [PMID 19561311].
IL18 has its expression controlled by AIM2 [PMID 22973906]; BSG; CASP1 [PMID 16723495]; CD40; GPR4 [PMID 34293432]; GSDMD [PMID 34920032]; IGF1 [PMID 30726812]; INS [PMID 34920032]; NFE2L2 [PMID 30835941, 36858639]; NLRP10 [PMID 29501574]; NLRP3 [PMID 30205151, 30796460, 34510229]; PIK3CA [PMID 20453058]; PRDM1 [PMID 27585668]; PRKAA1 [PMID 28964808]; RIPK3 [PMID 34474091].
IL18 has its state changed by ABCB1 [PMID 15112361, 34791735]; ABCC1 [PMID 12018890, 23052202, 35226250]; ABCC10 [PMID 19841739, 31993881]; ABCC2 [PMID 17630318, 29681089]; ABCG2 [PMID 34510229, 37660740]; AGL [PMID 24700805, 34212273, 35607288]; AGTR1 [PMID 17630318, 26599707]; AHR [PMID 8738555, 34212273, 35607288]; AIM2 [PMID 33689708]; AKR1C3 [PMID 18951874, 21910479]; AKR7A2 [PMID 18951874, 21910479]; ALB [PMID 11961005, 18951874]; ALOX5 [PMID 10698703, 18951874]; AOC3 [PMID 16081681, 18951874]; APP [PMID 12192006, 17630318, 18951874, 24276282, 33971107]; AQP7 [PMID 11972053, 32406909]; AQP9 [PMID 11972053, 15336539, 16968895, 19100828, 19341753, 23563754 and 3 more]; AS3MT [PMID 28537708, 32406909]; ATP7A [PMID 18951874, 29058724]; BICD1 [PMID 17630318, 31846791]; BSG; CASP1 [PMID 1574116, 8999548, 9121587, 12752666, 17404311, 17429439 and 1 more]; CAT [PMID 7491977, 9825118, 11297530, 11641398, 17630318, 18930813 and 9 more]; CDH13 [PMID 17630318, 30476760]; CHRNA5 [PMID 35131329].
IL18 has its state changed by CSF2 [PMID 18951874, 37871686]; CSF3 [PMID 22940758, 35226250]; CTSL [PMID 23968587, 32406909]; CYP1A1 [PMID 17630318, 18951874, 25061110, 29627601, 29681089]; CYP1A2 [PMID 1302044, 17630318, 18951874, 25061110, 29681089, 31132250]; CYP2A6 [PMID 11376561, 15162350, 18212800, 35131329]; CYP2B6 [PMID 17630318, 29681089]; CYP2C19 [PMID 17630318, 29681089, 30500380]; CYP2C9 [PMID 18951874, 25061110]; CYP2D6 [PMID 17630318, 18951874, 21402134, 25061110, 29681089, 36646296]; CYP2E1 [PMID 1302044, 15051535, 18951874, 25061110, 36646296]; CYP3A4 [PMID 18951874, 21402134, 25061110, 30500380, 36646296]; CYP3A5 [PMID 21402134, 36646296]; CYP4A11 [PMID 18951874, 25061110]; DCXR [PMID 18951874, 28595002]; DEK [PMID 28558019, 34212273, 35607288]; ESR1 [PMID 31520823, 31689473, 34212273, 34510229, 35607288]; F2 [PMID 2125206, 32805375]; FAM66C [PMID 34212273, 34418280, 35607288]; FGF21 [PMID 15902306, 34212273, 35607288]; G3BP1 [PMID 34212273, 35607288, 35945655]; GCLC [PMID 18556457, 30796460, 34510229]; GEMIN4 [PMID 17630318]; GPX1 [PMID 8824885, 18951874]; GRB14 [PMID 17630318, 27281273].
IL18 has its state changed by GSDME [PMID 33689708, 34655567]; GSTO1 [PMID 16930657, 32406909]; GSTP1 [PMID 17630318, 22228263, 24117884, 30477822]; HNF1B [PMID 32623698, 34212273, 35607288]; HTN3 [PMID 18951874, 18975018]; IAPP [PMID 18951874, 23793354]; IFNA1 [PMID 15162350, 16568373]; IFNA13 [PMID 15162350, 16568373]; IFNG [PMID 15162350, 16568373, 18951874, 24518246]; IGF1 [PMID 18951874, 22843358, 29330302, 34212273, 35607288]; IGF2BP2 [PMID 35226250]; IL13 [PMID 18951874, 24518246]; IL1B [PMID 10802230, 18951874]; IL1F10 [PMID 17630318, 31846791]; IL1RN [PMID 17630318, 28056339, 31846791]; IL6 [PMID 17630318, 25133672, 26911440]; INS [PMID 3511099, 7956951, 8725009, 8895337, 9589670, 11162573 and 23 more]; KCND2 [PMID 34212273, 34418280, 35607288]; KCNQ1 [PMID 17630318, 27281273]; LPL [PMID 20628023, 34212273, 35607288]; METTL14 [PMID 35226250]; MIR149 [PMID 17630318, 34331613]; MIR200C [PMID 35607288]; MIR23B [PMID 34212273, 34418280, 35607288]; MPO [PMID 1666626, 26262998, 36646296].
IL18 has its state changed by MT1A [PMID 22995156, 34510229]; MT2A [PMID 20303360, 21328412, 34510229]; NAT2 [PMID 17630318, 29681089, 34212273, 35607288]; NLRP3 [PMID 32805375, 34510229, 34791735, 35331853]; NQO1 [PMID 9343371, 15044633, 18951874]; NR0B2 [PMID 22062806, 34212273, 35607288]; NR1I2 [PMID 24204015, 26616219, 34212273, 35607288]; NUPR1 [PMID 16822955, 34212273, 35607288]; PKM [PMID 22574221, 34212273, 34655567, 35607288]; PNP [PMID 12928150, 19248796, 32406909]; PON2 [PMID 16185677, 34212273, 35607288]; POR [PMID 18951874, 20561902, 21215309, 25061110, 27558805, 29058724]; PPARA [PMID 20404010, 34212273, 35607288]; PPARG [PMID 32623698, 34212273, 35607288]; PRDX1 [PMID 18951874]; PRKAA1 [PMID 35331853]; PRKAA2 [PMID 17630318, 29753072]; PRKCD [PMID 18951874, 25523949]; PRNP [PMID 17112476, 18951874]; PSEN1 [PMID 17630318, 33971107]; PTPRD [PMID 17630318, 27281273]; RBP4 [PMID 31228551, 34212273, 35607288]; RETN [PMID 14671216, 34212273, 35607288]; RNASEL [PMID 24651439, 34212273, 35607288]; SGK2 [PMID 24204015, 34212273, 35607288].
IL18 has its state changed by SIRT1 [PMID 35331853]; SIRT6 [PMID 18951874, 36356655]; SLC11A2 [PMID 12388109, 22562489, 28904291, 34510229]; SLC22A1 [PMID 24947867, 34791735]; SLC2A1 [PMID 17064664, 21265952, 23615963, 34212273, 35226250, 35607288]; SLC30A7 [PMID 35607288]; SLC39A14 [PMID 28904291, 34510229]; SLC39A8 [PMID 18556457, 22345571, 26102734, 30796460, 34510229, 34822840]; SLC45A4 [PMID 18951874, 29058724]; SLC47A1 [PMID 27871888, 34510229]; SLC47A2 [PMID 27871888, 34510229]; SLC5A1 [PMID 23927891, 34212273, 35607288]; SLCO1A2 [PMID 24947867, 34791735]; SLCO1B1 [PMID 16479312, 17630318, 24947867, 29681089, 32406909, 34791735]; SLCO1B3 [PMID 17630318, 24947867, 29681089, 34791735]; SLCO2A1 [PMID 24947867, 34791735]; SLCO2B1 [PMID 24947867, 34791735]; SLCO5A1 [PMID 24947867, 34791735]; SMOX [PMID 23707493]; SNCA [PMID 18951874]; SOD1 [PMID 8824885, 18951874]; SOD2 [PMID 10464329, 11297530, 12538496, 16162655, 16910777, 17630318 and 7 more]; SP1 [PMID 18556457, 30796460]; TAB2 [PMID 17630318]; TNF [PMID 7534305, 7956951, 9374527, 10802230, 12723939, 18951874 and 7 more].
IL18 has its state changed by TNFSF10 [PMID 11750847, 15162350]; TRPM7 [PMID 32080757, 34510229]; TRPV1 [PMID 17630318, 26599707]; TRPV5 [PMID 23968883, 34510229]; TRPV6 [PMID 21146870, 23968883, 34510229]; UBE2E2 [PMID 17630318, 27281273]; USP18 [PMID 33930521]; VEGFA [PMID 18951874, 31162603]; VPS26A [PMID 17630318, 27281273]; XPC [PMID 17630318, 26655675]; YWHAZ [PMID 34212273, 35607288, 35945655].
IL18 is affected by (S)-ropivacaine [PMID 36858639]; 1,3-benzothiazole-2-thiol [PMID 23063874]; 1,4-phenylenediamine [PMID 23063874, 27585668]; 1-chloro-2,4,6-trinitrobenzene [PMID 17429439]; 1-chloro-2,4-dinitrobenzene [PMID 23063874, 27585668, 28389280]; 17beta-estradiol [PMID 22226936, 22574217, 23373633, 25878060, 32145629, 35192832]; 2,3,7,8-tetrachlorodibenzodioxine [PMID 12167310, 16039398, 21570461, 22298810, 33387578]; 2-(2-amino-3-methoxyphenyl)chromen-4-one [PMID 19561311]; 2-bromo-2-(bromomethyl)pentanedinitrile [PMID 23063874]; 2-palmitoylglycerol [PMID 37199045]; 3,3',4,4',5-pentachlorobiphenyl [PMID 21703328]; 3-Nitrobenzanthrone [PMID 34036453]; 3-methyladenine [PMID 30205151, 33217525]; 3-methylcholanthrene [PMID 14993811]; 4,4'-sulfonyldiphenol [PMID 31601247]; 4-(ethoxymethylene)-2-phenyloxazol-5-one [PMID 23063874]; 4-hydroxynon-2-enal [PMID 12419474, 19191707]; 4-methylhistamine [PMID 11752121, 12364868]; 4-nitrobenzyl bromide [PMID 23063874]; 4-phenylbutyric acid [PMID 35297523, 36646296]; 5-fluorouracil [PMID 15162350, 16391804]; 8-Br-cAMP [PMID 22079614]; ATP [PMID 17404311, 24149798, 26431797, 31993881, 33579316, 33851234 and 3 more]; Aroclor 1254 [PMID 17851650]; Arsenic Trioxide [PMID 35226250].
IL18 is affected by Belnacasan [PMID 30205151]; CH-223191 [PMID 36646296]; Curcumol [PMID 32344006]; Dimaprit [PMID 11752121, 12364868]; FREE Fe [PMID 15799959]; Fraxinellone [PMID 25448682]; Glucose [PMID 34212273, 35607288, 36066211, 37473909]; Honokiol [PMID 21147091]; Iron [PMID 15799959]; LY294002 [PMID 30726812]; Lactic Acid [PMID 30851411]; Lipid A [PMID 16299289]; N-[2-(4-bromocinnamylamino)ethyl]isoquinoline-5-sulfonamide [PMID 16723495]; N-acetyl-L-cysteine [PMID 30205151, 34510229, 34791735, 36055550, 36646296, 37300869 and 1 more]; N-benzyloxycarbonyl-L-leucyl-L-leucyl-L-leucinal [PMID 34920032]; Nicotine [PMID 35131329]; Nonylphenol [PMID 35998786]; Phytolaccoside E [PMID 36460195]; Ranitidine [PMID 11752121, 16723495]; Resveratrol [PMID 19561311, 24149798]; Rosiglitazone [PMID 16644639]; SB 203580 [PMID 18215737]; acrolein [PMID 30205151, 36055550]; aflatoxin B1 [PMID 20106945, 27153756]; aluminium sulfate (anhydrous) [PMID 16100009].
IL18 is affected by anthra[1,9-cd]pyrazol-6(2H)-one [PMID 26431797]; anthranilic acid [PMID 15799959]; arsenite(3-) [PMID 16085347, 32406909]; artenimol [PMID 33689708, 34655567]; atrazine [PMID 22378314]; benzo[a]pyrene [PMID 21632981, 27901495, 30726812, 32234424, 34999049]; benzo[a]pyrene diol epoxide I; benzylpenicillin [PMID 23063874]; beryllium sulfate [PMID 16100009]; bilirubin IXalpha [PMID 18215737]; biliverdin [PMID 18215737]; bisphenol A [PMID 24586524, 25878060, 28285737, 30816183, 31601247, 32145629 and 2 more]; butyric acid [PMID 17928716]; cadmium atom [PMID 33359024, 33559965, 33592257, 34416349, 34510229, 37300869]; cadmium dichloride [PMID 30796460]; cannabidiol [PMID 27932991, 34269108]; carbon monoxide [PMID 18215737]; carbonyl cyanide p-trifluoromethoxyphenylhydrazone [PMID 16039398]; chloropicrin [PMID 26352163]; chloroquine [PMID 34920032]; chlorpyrifos [PMID 30835941]; choline [PMID 30116142]; cimetidine [PMID 16723495]; cinnamaldehyde [PMID 23063874, 30806763]; cinnamyl alcohol [PMID 23063874].
IL18 is affected by cisplatin [PMID 17021654, 20705681, 21151649, 27594783]; citral [PMID 23063874]; cobalt atom [PMID 32805375]; cobalt dichloride [PMID 19376846]; copper(II) sulfate [PMID 19549813]; crocidolite asbestos [PMID 23937860, 24160326, 28056339, 29523930]; curcumin [PMID 16368150, 16751071, 17399992]; cyclosporin A [PMID 20106945, 27989131]; dexamethasone [PMID 18951874]; dexmedetomidine [PMID 36858639]; dibenziodolium [PMID 19561311]; dicrotophos [PMID 28302478]; diethyl maleate [PMID 23063874]; disulfiram [PMID 33579316, 33851234]; ethanol [PMID 23378141, 28964808, 34474091, 34547370]; eugenol [PMID 23063874]; famotidine [PMID 11752121, 12364868, 16723495]; folic acid [PMID 23378141, 28752528, 30116142]; fulvestrant [PMID 35439536]; glucocorticoid [PMID 22133036]; glyoxal [PMID 23063874]; hemin [PMID 18215737]; histamine [PMID 11752121, 12364868, 16723495]; hydrogen peroxide [PMID 12419474, 18951874, 21179406, 26339600]; hydroquinone [PMID 36646296].
IL18 is affected by irinotecan [PMID 16391804, 26431797]; iron chelator [PMID 15799959]; iron molecular entity [PMID 28483490]; isoeugenol [PMID 23063874]; isovitexin 8-C-beta-glucoside [PMID 29567563]; ivermectin [PMID 32959892]; lipopolysaccharide [PMID 15289356, 16100009, 17321000, 17399992, 17850464, 20421217 and 32 more]; loganin [PMID 37473909]; lucanthone [PMID 21148553]; lysophosphatidylcholine [PMID 34293432]; melittin [PMID 22973906]; methotrexate [PMID 17400583, 22133036]; mitomycin C [PMID 16019139, 17021654]; nickel atom [PMID 24768652]; nickel sulfate [PMID 18651567, 23063874]; oleic acid [PMID 36423729]; ozone [PMID 22196529, 26731380]; paclitaxel [PMID 20705681, 31993881]; paracetamol [PMID 17585979, 19164858, 20102673, 29067470, 31059760]; paraquat [PMID 20883675, 30025709]; patulin; pentachlorophenol [PMID 35550411]; perfluorodecanoic acid [PMID 36423729]; perfluoroundecanoic acid [PMID 32916415]; phenethyl caffeate [PMID 16085347].
IL18 is affected by poly(amido amine) [PMID 23806026]; propofol [PMID 35953652]; protein kinase inhibitor [PMID 28003376]; pterostilbene [PMID 34474091]; puerarin [PMID 35331853]; quercetin [PMID 34791735]; resorcinol [PMID 23063874, 30806763]; rimonabant [PMID 27932991]; rotenone [PMID 30205151]; sarpogrelate [PMID 15080020]; sevoflurane [PMID 35953652, 36047109]; silicon dioxide [PMID 23806026, 34766707]; silver molecular entity [PMID 29703973]; simvastatin [PMID 27377765]; sirolimus [PMID 30205151]; sodium arsenite [PMID 34920032]; sulfamic acid [PMID 23063874]; thapsigargin [PMID 30796460]; theophylline [PMID 18951874]; thiram [PMID 23063874]; trichostatin A [PMID 24935251]; ubiquinone-0 [PMID 36847822]; usnic acid [PMID 22777745]; valproic acid [PMID 23179753]; vorinostat [PMID 17593366].
IL18 is affected by zinc protoporphyrin [PMID 18215737, 36858639]; zirconium atom [PMID 16100009].
IL18 is in a complex with G3BP1; NFKB1; RELA.